Flahaut2013 - Genome-scale metabolic model of L.lactis (MG1363) (BioModels MODEL1310300000): genome-scale metabolic model of Lactococcus lactis
Publication: PMID 23974365
Flahaut2013 - Genome-scale metabolic model of L.lactis (MG1363)
Genome-scale metabolic model for Lactococcus lactis MG1363 and its application to the analysis of flavor formation.
This model is described in the article:
Flahaut NA, Wiersma A, van de Bunt B, Martens DE, Schaap PJ, Sijtsma L, Dos Santos VA, de Vos WM
Applied Microbiology and Biotechnology. 2013; 97(19):8729-8739
Lactococcus lactis subsp. cremoris MG1363 is a paradigm strain for lactococci used in industrial dairy fermentations. However, despite of its importance for process development, no genome-scale metabolic model has been reported thus far. Moreover, current models for other lactococci only focus on growth and sugar degradation. A metabolic model that includes nitrogen metabolism and flavor-forming pathways is instrumental for the understanding and designing new industrial applications of these lactic acid bacteria. A genome-scale, constraint-based model of the metabolism and transport in L. lactis MG1363, accounting for 518 genes, 754 reactions, and 650 metabolites, was developed and experimentally validated. Fifty-nine reactions are directly or indirectly involved in flavor formation. Flux Balance Analysis and Flux Variability Analysis were used to investigate flux distributions within the whole metabolic network. Anaerobic carbon-limited continuous cultures were used for estimating the energetic parameters. A thorough model-driven analysis showing a highly flexible nitrogen metabolism, e.g., branched-chain amino acid catabolism which coupled with the redox balance, is pivotal for the prediction of the formation of different flavor compounds. Furthermore, the model predicted the formation of volatile sulfur compounds as a result of the fermentation. These products were subsequently identified in the experimental fermentations carried out. Thus, the genome-scale metabolic model

The model has 754 reactions, 650 metabolites and 518 genes. Metabolites by compartment: cytoplasm 545, extracellular 105.

Subsystems (reactions, genes):
- Exchange: 479, 339
- Transport: 90, 70
- Amino Acid Metabolism: 51, 41
- Nucleotide Salvage Pathways: 27, 9
- Folate Metabolism: 20, 15
- GlycolysisGluconeogenesis: 10, 13
- Cofactor and Prosthetic Group Biosynthesis: 8, 8
- Methionine Metabolism: 7, 5
- Pyruvate metabolism: 7, 13
- Alternate Carbon Metabolism: 6, 11
- Vitamins Cofactor Biosynthesis: 6, 6
- Arginine and Proline Metabolism: 5, 7
- Cysteine Metabolism: 4, 4
- Sterol Biosynthesis: 4, 4
- Cell Envelope Biosynthesis: 4, 4
- Tyrosine Tryptophan and Phenylalanine Metabolism: 3, 4
- Carbohydrate Metabolism: 3, 3
- Central Metabolism: 2, 1
- Nucleotide Metabolism: 2, 3
- Transport Extracellular: 2, 6
- Valine leucine and isoleucine metabolism: 2, 1
- Glycine and Serine Metabolism: 2, 2
- Cplx Carb: 2, 2
- Putative: 1, 1
- Alanine and aspartate metabolism: 1, 1
- Putative Transporters: 1, 1
- Glutamate metabolism: 1, 1
- Other: 1, 0
- Pentose Phosphate Cycle: 1, 2
- Lipid Cell Wall Metabolism: 1, 1
- amino acid metabolism: 1, 1

Biomass reaction biomass equation LLA specific: 0.0064 Polysaccharide units Lactis specific + 0.00074 DNA composition lactis specific + 0.00015 Lipoteichoic acid n16 with 0 38 ala and 062 gal + 0.119 peptidoglycan + 0.004201 Protein for biomass lactis specific v3 + 0.00329 RNA biosynthesis lactis + 39.4 ATP + 0.000138 Cardiolipin lactis specific + 0.0002 Coenzyme_A + 9.6e-05 diglucosyl 1 2 diacylglycerol + 39.4 H2O + 1.3e-05 1 lysyl phosphatidyl glycerol lactis specific + 1.3e-05 monoglucosyl 1 2 diacylglycerol + 0.002 Nicotinamide adenine dinucleotide + 6.1e-05 Phospatidylglycerol Lactis specific + 1e-05 5 6 7 8 Tetrahydrofolate + 1e-05 Thiamine_diphosphate + 0.0002 Undecaprenyl_diphosphate => 39.4 ADP + 39.4 H + 39.4 Phosphate

Biomass reaction biomass equation LLA specific: 0.0064 Polysaccharide units Lactis specific + 0.00074 DNA composition lactis specific + 0.00015 Lipoteichoic acid n16 with 0 38 ala and 062 gal + 0.119 peptidoglycan + 0.004201 Protein for biomass lactis specific v3 + 0.00329 RNA biosynthesis lactis + 0.000138 Cardiolipin lactis specific + 0.0002 Coenzyme_A + 9.6e-05 diglucosyl 1 2 diacylglycerol + H2O + 1.3e-05 1 lysyl phosphatidyl glycerol lactis specific + 1.3e-05 monoglucosyl 1 2 diacylglycerol + 0.002 Nicotinamide adenine dinucleotide + 6.1e-05 Phospatidylglycerol Lactis specific + 1e-05 5 6 7 8 Tetrahydrofolate + 1e-05 Thiamine_diphosphate + 0.0002 Undecaprenyl_diphosphate =>